Biosynthesis of vicibactin in Rhizobium etli CFN 42

Organism: Rhizobium etli CFN 42 (NCBI taxon 347834)
Biosynthetic class: NRPS, Type I
Locus: CP000138.1, positions 511806-523079
Annotation: completeness unknown, quality questionable.

Compounds
- vicibactin: C33H54N6O15, 774.3647 Da; SMILES C[C@@H]1CC(=O)N(O)CCC[C@@H](NC(C)=O)C(=O)O[C@H](C)CC(=O)N(O)CCC[C@@H](NC(C)=O)C(=O)O[C@H](C)CC(=O)N(O)CCC[C@@H](NC(C)=O)C(=O)O1; bioactivity: siderophore; database ids npatlas:NPA0788

Genes, in cluster order
- vbsP (RHE_PF00455, ABC94345.1; 239 aa, + strand): phosphopantetheinyl transferase protein. predicted role: biosynthetic, additional; domain order ACPS
- vbsO (RHE_PF00456, ABC94346.1; 452 aa, - strand): L-lysine 6-monooxygenase (Lysine N(6)-hydroxylase) protein. predicted role: biosynthetic, additional
- vbsS (RHE_PF00457, ABC94347.1; 1330 aa, - strand): vicibactin biosynthesis non-ribosomal peptide synthase protein. predicted role: biosynthetic; domain order Condensation_LCL - AMP-binding - PCP
- vbsG (RHE_PF00458, ABC94348.1; 72 aa, - strand): polyketide synthase protein. predicted role: biosynthetic, additional
- vbsA (RHE_PF00459, ABC94349.1; 328 aa, + strand): N6-hydroxylysine O-acetyltransferase protein. predicted role: biosynthetic, additional; EC 2.3.1.102
- vbsD (RHE_PF00460, ABC94350.1; 472 aa, + strand): efflux transporter inner membrane protein. predicted role: transport
- vbsL (RHE_PF00461, ABC94351.1; 395 aa, + strand): cystathionine gamma-synthase protein. predicted role: biosynthetic; domains VbsL; EC 2.5.1.48
- rpoI (RHE_PF00462, ABC94352.1; 218 aa, - strand): RNA polymerase sigma factor protein. predicted role: regulatory
- vbsC (RHE_PF00463, ABC94353.1; 163 aa, + strand): vicibactin acetylase protein

References: PMID 16505379